Reaction: diphosphate + AMP + a long-chain fatty acyl-[acyl-carrier protein] = ATP + a long-chain fatty acid + a soluble [acyl-carrier protein]
Not balanced or not checked.

The same reaction in each source database:
- MetaCyc: a long-chain fatty acid + a soluble [acyl-carrier protein] + ATP => a long-chain fatty acyl-[acyl-carrier protein] + AMP + diphosphate

Names: long-chain-fatty-acid--[acyl-carrier-protein] ligase
EC numbers: 6.2.1.20 (long-chain-fatty-acid--[acyl-carrier-protein] ligase)
Source identifiers: MetaCyc ACYLACPSYNTH-RXN
MetaNetX MNXR147294
